Pathway figure: Physiological and pathological functions of the RAS
Paper: Effects of Angiotensin-Converting Enzyme Inhibitors and Angiotensin Receptor Blockers on Angiotensin-Converting Enzyme 2 Levels: A Comprehensive Analysis Based on Animal Studies. Gábor Kriszta, et al. Front Pharmacol. 2021;12:619524. PMC7982393, F1
Candidate Homo sapiens genes, from OCR of the figure and alias matching: ACE, ACE2, ATR

Caption: (A) Physiological and pathological functions of the RAS. Renin acts on angiotensinogen releasing angiotensin I (Ang I; Ang 1–10). Angiotensin converting enzyme (ACE) transforms Ang I to angiotensin II (Ang II; Ang 1 –8). Ang II activates angiotensin II type 1 (AT1) receptor causing systemic vasoconstriction, salt and water retention, hypertension, fibrosis, inflammation, remodeling and tissue damage. Ang II also acts on angiotensin II type 2 (AT2) receptor. The AT2 receptor mediates several beneficial effects; however, its expression is quite low in adults. Angiotensin converting enzyme 2 (ACE2) converts Ang I to Ang (1 –9) and Ang II to Ang (1 –7). Ang (1 –9) is converted to Ang (1 –7) and Ang (1 –7) to Ang (1 –5) by ACE. Ang (1 –7) and Ang (1 –9) are also ligands of AT2 receptors. Ang (1 –7) stimulates the Mas receptor, counteracting the Ang II‐induced AT1‐mediated harmful effects. Activation of AT1 receptors exerts signal transduction mechanisms by ERK1/2 and p38 MAPK pathways inducing downregulation of ACE2 expression. ACE2 has also non-catalytic function acting as a functional receptor for SARS‐CoV‐2. (B). Modulatory roles of ACEIs and ARBs on the RAS. ACEIs decrease the concentration of the main endogenous agonist of the AT1 receptor, Ang II; Ang (1 –8). Direct antagonism of the AT1 receptor (by ARBs) or reduction of the agonist (Ang II) concentration (by ACEIs) increases ACE2 expression with a marked reversal of ERK1/2 and p38 MAPK phosphorylation signaling pathway. Since ACE is responsible for the degradation of Ang (1 –7) to Ang (1 –5), ACEIs also increase Ang (1 –7) and Ang (1 –9) plasma levels. These peptides are agonists at AT2 and Mas receptors and play an important role in counter-regulatory effects against AT1‐mediated deleterious changes. On the other hand, ACE2 overexpression by ACEIs or ARBs potentially promotes the uptake of SARS‐CoV‐2 into the cells.
